Caption: Podocyte–endothelial crosstalk and its potential connection with GR signalling. Figure shows podocyte and endothelial cell with glomerular base membrane between them. Podocytes produce VEGF, angiopoietins, semaphorins and SDF-1 which are secreted and influence endothelial cells homeostasis. ECs might secrete APC which protects podocytes against apoptosis. GR stimulation might impair VEGF signalling and influence podocyte Wnt/β catenin pathway and promote FAO. Lack of GR stimulation in podocytes might damage ECs through unknown mediator. APC—activated protein C, EC—endothelial cell, FAO—fatty acid oxidation, GBM—glomerular base membrane, SDF-1—Stromal cell-derived factor 1 VEGF—vascular endothelial growth factor, VEGF-R—vascular endothelial growth factor receptor, Wnt—Wnt signalling pathway.
Paper: Role of Endothelial Glucocorticoid Receptor in the Pathogenesis of Kidney Diseases. Jarosław Przybyciński, et al. Int J Mol Sci. 2021 Dec;22(24):13295. PMC8706765, F2
Pathway figure: Endothelial Glucocorticoid Receptor in the Pathogenesis of Kidney Diseases
